Fatty Acids, Unsaturated
Mus musculus, Comparative Toxicogenomics Database, MeSH D005231

Fatty Acids, Unsaturated results in decreased expression of mRNA:
- Abca1, Abcg5, Abcg8, Cyp27a1, Npc1l1 (PMID 18356535)
- Thrsp (PMID 10357836)

Fatty Acids, Unsaturated results in increased expression of mRNA:
- Hmgcr, Mttp (PMID 18356535)

Interactions in context:
- ELOVL2 protein results in increased metabolism of and affects the abundance of Fatty Acids, Unsaturated (PMID 21106902)

Effects on cell and tissue processes:
- [2,3,7,8-tetrachlorodibenzofuran affects fatty acid metabolic process] which results in increased abundance of Fatty Acids, Unsaturated, in Liver (PMID 39140734)
- AHR protein affects the reaction [[2,3,7,8-tetrachlorodibenzofuran affects fatty acid metabolic process] which results in increased abundance of Fatty Acids, Unsaturated], in Liver (PMID 39140734)
- [Dietary Fats affects fatty acid metabolic process] which affects the abundance of Fatty Acids, Unsaturated, in Liver (PMID 33070067)
- [Dietary Fats affects fatty acid metabolic process] which results in increased abundance of Fatty Acids, Unsaturated, in Serum (PMID 33070067)
- Dietary Fats affects the reaction [[endosulfan sulfate affects fatty acid metabolic process] which affects the abundance of Fatty Acids, Unsaturated], in Liver (PMID 33070067)
- [endosulfan sulfate affects fatty acid metabolic process] which affects the abundance of Fatty Acids, Unsaturated, in Liver (PMID 33070067)
- endosulfan sulfate affects the reaction [[Dietary Fats affects fatty acid metabolic process] which affects the abundance of Fatty Acids, Unsaturated], in Liver (PMID 33070067)
- endosulfan sulfate inhibits the reaction [[Dietary Fats affects fatty acid metabolic process] which results in increased abundance of Fatty Acids, Unsaturated], in Serum (PMID 33070067)
- [hexabromocyclododecane affects lipid metabolic process] which affects the abundance of Fatty Acids, Unsaturated, in Brain (PMID 39037918)
- [2,3,7,8-tetrachlorodibenzofuran results in increased positive regulation of lipid biosynthetic process] which results in increased abundance of Fatty Acids, Unsaturated, in Liver (PMID 25768209)
- AHR protein promotes the reaction [[2,3,7,8-tetrachlorodibenzofuran results in increased positive regulation of lipid biosynthetic process] which results in increased abundance of Fatty Acids, Unsaturated], in Liver (PMID 25768209)
- [sodium arsenite affects regulation of primary metabolic process] which results in increased abundance of Fatty Acids, Unsaturated, in Serum (PMID 30208560)
